Increased, circulating estrogen levels leads to Hyperplasia, ovarian epithelium
Key event relationship 2585, AOP-Wiki
Upstream event: Increased, circulating estrogen levels
Downstream event: Hyperplasia, ovarian epithelium

Taxa (evidence): human (high), rat (high), mice (high)
Life stages: Adult, reproductively mature (high)
Sex: Female (high)

Part of:
- Hypothalamus estrogen receptors activity suppression leading to ovarian cancer via ovarian epithelial cell hyperplasia (AOP 440)

Description:
Hyperplasia of the ovarian epithelial cells characterized by aggregates of tubular like structures or cleft lines. In the mammalian ovary tissue presence of germ cells surrounded by the somatic cells is known as follicles. During the oestrous cycle early stage follicles either go through atresia or ovaluation to produce mature egg for fertilization. With the age ovaries run out of follicles and female undergo menopause. Repetitive rupture and repair of the epithelium tissue of the ovarian cells causes genetic aberrations causing the abnormal growth of these cells ultimately leads towards hyperplasia (Bajwa et al., 2016).
Yamagata et al., studied that the increased estrogen were reflected in such target tissues proliferation, hyperplasia, atypical hyperplasia of the endometrium were observed in patients with ovarian tumors (Yamagata et al., 1989). Goad et al., had shown that unopposed estrogen drives the endometrial hyperplasia leads towards the progression of endometrial cancer in the uterine epithelium (Goad et al., 2018). During the menstrual cycle, epithelium tissue of the ovary proliferate under the influence of higher estrogenic level, and the increased mitotic activity is likely to enhance the risk of the mutation in the cells (Harvey A. Risch, 1998b).

Weight of evidence:
Nash et al., had shown 50% increase in the growth rate of the epithelial ovarian cancer cell line (PE04) with the treatment of 17β-estradiol in vitro cell culture study (Nash et al., 1989).
Meissner et al., had shown the endometrial hyperplasias and cancers by excessive estrogenic stimulation in the female rabbit (Meissner et al., 1957).

Biological plausibility:
There are many kinds of ovarian tumors that are related with the estrogen or androgen levels. Granulosa cell tumor and thecoma are well-known estrogen-producing tumors. Metastatic ovarian tumors often have androgen-producing stroma and that mucinous cystadenoma produces estrogens. Many other ovarian tumors also can produce sexual hormones in their stroma (Tanaka et al., 2004).

Empirical evidence:
Compound class | Species | Study type | Dose | KER findings | Reference
Estrogen | women | In vivo | Increase in concentration of estrogen | Atypical hyperplasia of the endometrium | (Yamagata et al., 1989)
Estrogen | women | In Vitro | Increase in concentration of estrogen | Endometrial cancer by endometrial hyperplasia | (Goad et al., 2018)

Uncertainties and inconsistencies:
Ho et al., had shown that steroid hormones, primarily estrogens and progesterone, are implicated in ovarian carcinogenesis and estrogens favor neoplastic transformation of the ovarian surface epithelium (Ho, 2003).

Known modulating factors:
Not specified

Quantitative understanding:
Not specified

Response-response relationship:
Vuong et al., had shown estrogen replacement therapy in the primary culture of the mouse ovarian surface epithelium cells increases the risk of ovarian cancer. Study had demonstrated that exogenous estradiol accelerates the onset of ovarian cancer in mouse models via the ESR1 pathway to result in the down-regulation of a tumour suppressor gene (Vuong et al., 2017).

Time scale:
Observed in months to years

Feedback loops:
Not specified

Taxonomic applicability:
Increase in circulating estrogen level causing increase in the ovarian stromal cells observed in adult female (human) also in rabbit and rodents.

References:
Bajwa, P., Nagendra, P., Nielsen, S., Sahoo, S., Bielanowicz, A., Lombard, J., et al. (2016). Age related increase in mTOR activity contributes to the pathological changes in ovarian surface epithelium. Oncotarget, 7. doi:10.18632/oncotarget.8468.
Goad, J., Ko, Y.-A., Kumar, M., Jamaluddin, M. F. B., & Tanwar, P. S. (2018). Oestrogen fuels the growth of endometrial hyperplastic lesions initiated by overactive Wnt/β-catenin signalling. Carcinogenesis, 39(9), 1105-1116.
Ho, S.-M. (2003). Estrogen, progesterone and epithelial ovarian cancer. Reproductive Biology and Endocrinology, 1(1), 1-8.
Meissner, W. A., Sommers, S. C., & Sherman, G. (1957). Endometrial hyperplasia, endometrial carcinoma, and endometriosis produced experimentally by estrogen. Cancer, 10(3), 500-509. doi:https://doi.org/10.1002/1097-0142(195705/06)10:3<500::AID-CNCR2820100312>3.0.CO;2-V.
Mirabolghasemi, G., & Kamyab, Z. (2017). Changes of the uterine tissue in rats with polycystic ovary syndrome induced by estradiol valerate. International journal of fertility & sterility, 11(1), 47.
Nash, J. D., Ozols, R. F., Smyth, J. F., & Hamilton, T. C. (1989). Estrogen and anti-estrogen effects on the growth of human epithelial ovarian cancer in vitro. Obstetrics and gynecology, 73(6), 1009-1016.
Nephew, K. P., Long, X., Osborne, E., Burke, K. A., Ahluwalia, A., & Bigsby, R. M. (2000). Effect of estradiol on estrogen receptor expression in rat uterine cell types. Biology of Reproduction, 62(1), 168-177.
Risch, H. A. (1998a). Hormonal etiology of epithelial ovarian cancer, with a hypothesis concerning the role of androgens and progesterone. Journal of the National Cancer Institute, 90(23), 1774-1786.
Risch, H. A. (1998b). Hormonal Etiology of Epithelial Ovarian Cancer, With a Hypothesis Concerning the Role of Androgens and Progesterone. JNCI: Journal of the National Cancer Institute, 90(23), 1774-1786. doi:10.1093/jnci/90.23.1774.
Tanaka, Y. O., Tsunoda, H., Kitagawa, Y., Ueno, T., Yoshikawa, H., & Saida, Y. (2004). Functioning Ovarian Tumors: Direct and Indirect Findings at MR Imaging. RadioGraphics, 24(suppl_1), S147-S166. doi:10.1148/rg.24si045501.
Vuong, N. H., Salah Salah, O., & Vanderhyden, B. C. (2017). 17β-Estradiol sensitizes ovarian surface epithelium to transformation by suppressing Disabled-2 expression. Scientific Reports, 7(1), 16702. doi:10.1038/s41598-017-16219-2.
Yamagata, S., Yamamoto, K., Tsuchida, S., Kawamura, N., Matsumoto, Y., Ueki, S., et al. (1989). Estrogen production in epithelial tumors of the ovary--clinical and endocrinological study in postmenopausal women. Nihon Sanka Fujinka Gakkai zasshi, 41(11), 1761-1768.